Organism: Legionella pneumophila (strain Lens)

Sub-pathway: phosphatidylethanolamine from CDP-diacylglycerol
Step 2 of 2: Phosphatidylserine decarboxylase proenzyme, gene psd (lpl2903), UniProt Q5WSH5, EC 4.1.1.65
  a 1,2-diacyl-sn-glycero-3-phospho-L-serine + H(+) = a 1,2-diacyl-sn-glycero-3-phosphoethanolamine + CO2 [RHEA:20828]
  Cofactors: pyruvate
  Location: Cell membrane; Peripheral membrane protein
  Evidence for the pathway: by sequence model

Pathway: phosphatidylethanolamine biosynthesis (phospholipid metabolism) in Legionella pneumophila (strain Lens).
